Reaction: monacolin L carboxylate + Reduced flavin + O2 = monacolin J carboxylate + Flavin + H2O
Not balanced or not checked.
Compounds:
- monacolin L carboxylate (MNXM145623; chebi:79044), C19H29O4, charge -1, SMILES C[C@H]1C=C2C=C[C@H](C)[C@H](CC[C@@H](O)C[C@@H](O)CC(=O)[O-])[C@H]2CC1
- Reduced flavin (MNXM728242; seedM:cpd21035), C12H11N4O2*, charge 0, SMILES [*]N1C2=CC(C)=C(C)C=C2NC2C(=O)NC(=O)N=C21
- O2 (MNXM735438; chebi:15379), O2, charge 0, SMILES O=O
- monacolin J carboxylate (MNXM145769; chebi:79035), C19H29O5, charge -1, SMILES C[C@H]1C=C2C=C[C@H](C)[C@H](CC[C@@H](O)C[C@@H](O)CC(=O)[O-])[C@H]2[C@@H](O)C1
- Flavin (MNXM729101; seedM:cpd11630), C12H9N4O2*, charge 0, SMILES [*]N1C2=CC(C)=C(C)C=C2N=C2C(=O)NC(=O)N=C21
- H2O (WATER; mnx:WATER), H2O, charge 0, SMILES [H]O[H]

The same reaction in each source database:
- ModelSEED: O2 + Reduced flavin + monacolin L acid = H2O + H+ + Flavin + monacolin J acid

Names: monacolin L hydroxylase
EC numbers: 1.14.14.125 (monacolin L hydroxylase)
Source identifiers: ModelSEED rxn48310
MetaNetX MNXR187925
